Reaction: NADH + H+ + O2 + p-Cumate <-> NAD+ + cis-2,3-Dihydroxy-2,3-dihydro-p-cumate (SABIO-RK)